Glutathione biosynthesis in Rattus norvegicus (Rat)

Class: Sulfur metabolism

Sub-pathway: glutathione from L-cysteine and L-glutamate
Step 1 of 2: Glutamate--cysteine ligase catalytic subunit, gene Gclc, UniProt P19468, EC 6.3.2.2
  L-cysteine + L-glutamate + ATP => gamma-L-glutamyl-L-cysteine + ADP + phosphate + H(+) [RHEA:13285]
  (2S)-2-aminobutanoate + L-glutamate + ATP = gamma-L-glutamyl-(2S)-2-aminobutanoate + ADP + phosphate + H(+) [RHEA:72067]
  Regulation: Feedback inhibition by glutathione.
  Evidence for the pathway: by similarity
Step 1 of 2: Glutamate--cysteine ligase regulatory subunit, gene Gclm, UniProt P48508
Step 2 of 2: Glutathione synthetase, gene Gss, UniProt P46413, EC 6.3.2.3
  gamma-L-glutamyl-L-cysteine + glycine + ATP => glutathione + ADP + phosphate + H(+) [RHEA:13557] PMID:7862666
  gamma-L-glutamyl-(2S)-2-aminobutanoate + glycine + ATP => ophthalmate + ADP + phosphate + H(+) [RHEA:72075]
  Cofactors: Mg(2+)
  Function: Catalyzes the production of glutathione from gamma-glutamylcysteine and glycine in an ATP-dependent manner (PubMed:7862666). Glutathione (gamma-glutamylcysteinylglycine, GSH) is the most abundant intracellular thiol in living aerobic cells and is required for numerous processes including the protection of cells against oxidative damage, amino acid transport, the detoxification of foreign compounds, the maintenance of protein sulfhydryl groups in a reduced state and acts as a cofactor for a number of enzymes (PubMed:7862666). Participates in ophthalmate biosynthesis in hepatocytes (By similarity).
  Evidence for the pathway: curator inference (PMID:7862666)
